Pathway figure: Signal transduction pathway like mitogen-activated protein kinase/extracellular signal-regulated kinases signaling pathway
Paper: Novel Drugs and Combination Therapies for the Treatment of Metastatic Melanoma. Adarsh Vennepureddy, et al. J Clin Med Res. 2016 Feb;8(2):63-75. PMC4701060, F1
Text mining of the figure suggests these Homo sapiens genes: FYN, GRB2, SRC, APC, CTNNB1, STAT3, FOS, JUN, CDK4, CDK2, MDM2, FADD, BAD, BAX, TNF, SMO

Caption: Overview of the signal transduction pathway like mitogen-activated protein kinase/extracellular signal-regulated kinases signaling pathway.
